Phosphatidylcholine Biosynthesis PC(13M5/13M5) (SMP0030311, PW031193)

Organism: Homo sapiens
Category: Metabolite Pathway / Metabolic

Description:
Phosphatidylcholines (PC) are a class of phospholipids that incorporate a phosphocholine headgroup into a diacylglycerol backbone. They are the most abundant phospholipid in eukaryotic cell membranes and has both structural and signalling roles. In eukaryotes, there exist two phosphatidylcholine biosynthesis pathways: the Kennedy pathway and the methylation pathway. The Kennedy pathway begins with the direct phosphorylation of free choline into phosphocholine followed by conversion into CDP-choline and subsequently phosphatidylcholine. It is the major synthesis route in animals. The methylation pathway involves the 3 successive methylations of phosphatidylethanolamine to form phosphatidylcholine. The first reaction of the Kennedy pathway involves the cytosol-localized enzyme choline/ethanolamine kinase catalyzing the conversion of choline into phosphocholine. Second, choline-phosphate cytidylyltransferase, localized to the endoplasmic reticulum membrane, catalyzes the conversion of phosphocholine to CDP-choline. Last, choline/ethanolaminephosphotransferase catalyzes phosphatidylcholine biosynthesis from CDP-choline. It requires either magnesium or manganese ions as cofactors. A parallel Kennedy pathway forms phosphatidylethanolamine from ethanolamine - the only difference being a different enzyme, ethanolamine-phosphate cytidylyltransferase, catalyzing the second step. Phosphatidylethanolamine is also synthesized from phosphatidylserine in the mitochondrial membrane by phosphatidylserine decarboxylase. Phosphatidylethanolamine funnels into the methylation pathway in which phosphatidylethanolamine N-methyltransferase (PEMT) then catalyzes three sequential N-methylation steps to convert phosphatidylethanolamine to phosphatidylcholine. PEMT uses S-adenosyl-L-methionine as a methyl donor.

Steps:
1. PS(13M5/13M5) => PE(13M5/13M5) + Carbon dioxide; enzyme: Phosphatidylserine decarboxylase proenzyme (PISD)
2. PE(13M5/13M5) + S-Adenosylmethionine => PE-NMe(13M5/13M5) + S-Adenosylhomocysteine; enzyme: Phosphatidylethanolamine N-methyltransferase (PEMT)
3. PE-NMe(13M5/13M5) + S-Adenosylmethionine => S-Adenosylhomocysteine + PE-NMe2(13M5/13M5); enzyme: Phosphatidylethanolamine N-methyltransferase (PEMT); EC 2.1.1.71
4. PE-NMe2(13M5/13M5) + S-Adenosylmethionine => S-Adenosylhomocysteine + PC(13M5/13M5); enzyme: Phosphatidylethanolamine N-methyltransferase (PEMT); EC 2.1.1.71
5. Ethanolamine + Adenosine triphosphate => Adenosine diphosphate + Hydrogen Ion + O-Phosphoethanolamine; enzyme: Choline kinase alpha (CHKA); EC 2.7.1.82
6. Cytidine triphosphate + O-Phosphoethanolamine => CDP-Ethanolamine + Pyrophosphate; enzyme: Ethanolamine-phosphate cytidylyltransferase (PCYT2); EC 2.7.7.14
7. CDP-Ethanolamine + DG(13M5/13M5/0:0) => Cytidine monophosphate + PE(13M5/13M5); enzyme: Choline/ethanolaminephosphotransferase 1 (CEPT1)
8. Choline + Adenosine triphosphate => Adenosine diphosphate + Phosphorylcholine; enzyme: Choline kinase alpha (CHKA)
9. Cytidine triphosphate + Phosphorylcholine => CDP-Choline + Pyrophosphate; enzyme: Choline-phosphate cytidylyltransferase A (PCYT1A); EC 2.7.7.15
10. DG(13M5/13M5/0:0) + CDP-Choline => Cytidine monophosphate + Hydrogen Ion + PC(13M5/13M5); enzyme: Choline/ethanolaminephosphotransferase 1 (CEPT1)

Proteins:
Phosphatidylethanolamine N-methyltransferase (PEMT, Q9UBM1); Phosphatidylserine decarboxylase proenzyme (PISD, Q9UG56); Ethanolamine-phosphate cytidylyltransferase (PCYT2, Q99447); Choline/ethanolaminephosphotransferase 1 (CEPT1, Q9Y6K0); Choline kinase alpha (CHKA, P35790); Choline-phosphate cytidylyltransferase A (PCYT1A, P49585)

Metabolites:
Adenosine diphosphate; Adenosine triphosphate; CDP-Choline; CDP-Ethanolamine; Carbon dioxide; Choline; Cytidine monophosphate; Cytidine triphosphate; DG(13M5/13M5/0:0); Ethanolamine; Hydrogen Ion; O-Phosphoethanolamine; PC(13M5/13M5); PE(13M5/13M5); PE-NMe(13M5/13M5); PE-NMe2(13M5/13M5); PS(13M5/13M5); Phosphorylcholine; Pyrophosphate; S-Adenosylhomocysteine; S-Adenosylmethionine

References:
PMID 19915674, PMID 22791820, PMID 10893425, PMID 24387990, PMID 24387991, PMID 7918629, PMID 9083101, PMID 14702039